Transportin-2 (gene TNPO2, UniProt O14787, HMDBP08611, locus 19p13.2); also called Karyopherin beta-2b

Organism: Homo sapiens
Location: Nucleus; Cytoplasm
General function: Involved in binding
Specific function: Probably functions in nuclear protein import as nuclear transport receptor. Serves as receptor for nuclear localization signals (NLS) in cargo substrates. Is thought to mediate docking of the importin/substrate complex to the nuclear pore complex (NPC) through binding to nucleoporin and the complex is subsequently translocated through the pore by an energy requiring, Ran-dependent mechanism. At the nucleoplasmic side of the NPC, Ran binds to the importin, the importin/substrate complex dissociates and importin is re-exported from the nucleus to the cytoplasm where GTP hydrolysis releases Ran. The directionality of nuclear import is thought to be conferred by an asymmetric distribution of the GTP- and GDP-bound forms of Ran between the cytoplasm and nucleus
Domains: HEAT (PF02985), IBN_N (PF03810)

Associated metabolites:
Guanosine triphosphate

Gene Ontology:
Function: protein transporter activity; substrate-specific transporter activity; transporter activity; binding
Process: intracellular protein transport; protein transport; transport; establishment of localization

References:
PMID 19608861, PMID 15057824, PMID 9298975